A compound

Properties:
  Formula: C24H37N7O17P3SR

Reactions:
  Short-chain acyl-CoA + Electron-transferring flavoprotein <=> this compound + Reduced electron-transferring flavoprotein (R01178, EC 1.3.8.1)

Name of this compound: Short-chain trans-2,3-dehydroacyl-CoA
KEGG compound C20676

Comment:
  Generic compound in reaction hierarchy

Cross-references:
  PubChem: 172232396
